MNXR119961: reaction in the MetaNetX namespace

Reaction: 2-(6-oxo-1-oxaspiro[2.5]octa-4-glucosyl)-6-hydroxy-1-benzofuran-3-one + O2 = 6-hydroxy-2-(4-glucosyl-phenoxymethylene)-benzofuran-3-one + H2O2
Mass and charge balanced.
Compounds:
- 2-(6-oxo-1-oxaspiro[2.5]octa-4-glucosyl)-6-hydroxy-1-benzofuran-3-one (MNXM147712; metacycM:CPD-17479), C21H22O10, charge 0, SMILES O=C1C2=CC=C(O)C=C2OC1C1OC12C=CC(O[C@@H]1O[C@H](CO)[C@@H](O)[C@H](O)[C@H]1O)C=C2
- O2 (MNXM735438; chebi:15379), O2, charge 0, SMILES O=O
- 6-hydroxy-2-(4-glucosyl-phenoxymethylene)-benzofuran-3-one (MNXM148677; metacycM:CPD-17482), C21H20O10, charge 0, SMILES O=C1C2=CC=C(O)C=C2O/C1=C\OC1=CC=C(O[C@@H]2O[C@H](CO)[C@@H](O)[C@H](O)[C@H]2O)C=C1
- H2O2 (MNXM732620; chebi:16240), H2O2, charge 0, SMILES [H]OO[H]

The same reaction in each source database:
- MetaCyc RXN-16236: 2-(6-oxo-1-oxaspiro[2.5]octa-4-glucosyl)-6-hydroxy-1-benzofuran-3-one + dioxygen => 6-hydroxy-2-(4-glucosyl-phenoxymethylene)-benzofuran-3-one + hydrogen peroxide
- ModelSEED rxn42973: O2 + H+ + 2-(6-oxo-1-oxaspiro[2.5]octa-4-glucosyl)-6-hydroxy-1-benzofuran-3-one = H2O2 + 6-hydroxy-2-(4-glucosyl-phenoxymethylene)-benzofuran-3-one
